BBLN (chromosome 9 open reading frame 16)
Signalling relations curated in SPIKE. Organism: Homo sapiens.

- Interacts with: KRT20 (IP) [PMID 16189514]